EC 1.1.1.307: D-xylose reductase [NAD(P)H] (BRENDA) (part 3 of 3)
Reaction: xylitol + NAD(P)+ = D-xylose + NAD(P)H + H+

Quehenberger, J.; Reichenbach, T.; Baumann, N.; Rettenbacher, L.; Divne, C.; Spadiut, O. Kinetics and predicted structure of a novel xylose reductase from Chaetomium thermophilum (2019), Int. J. Mol. Sci., 20, 185 .
Organisms: Thermochaetoides thermophila, Thermochaetoides thermophila CBS 144.50, Thermochaetoides thermophila DSM 1495, Thermochaetoides thermophila IMI 039719
Protein: CTHT_0056950 (G0SCE7) [Thermochaetoides thermophila, Thermochaetoides thermophila CBS 144.50, Thermochaetoides thermophila DSM 1495, Thermochaetoides thermophila IMI 039719]
Natural substrates and products: D-xylose + NADPH + H+ <=> xylitol + NADP+ [Thermochaetoides thermophila, Thermochaetoides thermophila IMI 039719, Thermochaetoides thermophila DSM 1495, Thermochaetoides thermophila CBS 144.50]
Substrates and products: D-galactose + NADPH + H+ <=> galactitol + NADP+ [Thermochaetoides thermophila, Thermochaetoides thermophila IMI 039719, Thermochaetoides thermophila DSM 1495, Thermochaetoides thermophila CBS 144.50]; D-glucose + NADPH + H+ <=> glucitol + NADP+ [Thermochaetoides thermophila]; D-ribose + NADPH + H+ <=> ribitol + NADP+ [Thermochaetoides thermophila]; D-xylose + NADH + H+ <=> xylitol + NAD+ [Thermochaetoides thermophila, Thermochaetoides thermophila IMI 039719, Thermochaetoides thermophila DSM 1495, Thermochaetoides thermophila CBS 144.50]; D-xylose + NADPH + H+ <=> xylitol + NADP+ (best substrates) [Thermochaetoides thermophila, Thermochaetoides thermophila IMI 039719, Thermochaetoides thermophila DSM 1495, Thermochaetoides thermophila CBS 144.50]; L-arabinose + NADPH + H+ <=> arabitol + NADP+ [Thermochaetoides thermophila]; the enzyme exhibits dual cofactor specificity for NADPH and NADH and prefers D-xylose over other pentoses and investigated hexoses. No or poor activity with D-lyxose, D-mannose, L-xylose, and D-arabinose. L-arabinose, being structurally similar to D-xylose, has a kcat/KM value of still 33% of the value for D-xylose, whereas D-galactose and D-glucose result in only 6.3% and 1.3% of the kcat/KM for D-xylose. The difference in the catalytic efficiency is mainly a result from different KM values rather than differences in kcat [Thermochaetoides thermophila, Thermochaetoides thermophila IMI 039719, Thermochaetoides thermophila DSM 1495, Thermochaetoides thermophila CBS 144.50]
Cofactors: the enzyme exhibits dual cofactor specificity for NADPH and NADH, the catalytic efficiency is significantly higher for NADPH [Thermochaetoides thermophila]; NADP+ [Thermochaetoides thermophila]; NADPH (modeled cofactor-binding site in CtXR, overview) [Thermochaetoides thermophila]
KM: Michaelis-Menten kinetics [Thermochaetoides thermophila]; 0.119 mM for NADH (recombinant enzyme, pH 6.5, 30°C, with D-xylose) [Thermochaetoides thermophila]; 0.135 mM for NADPH (recombinant enzyme, pH 6.5, 30°C, with D-xylose) [Thermochaetoides thermophila]; 22.3 mM for D-xylose (recombinant enzyme, pH 6.5, 30°C) [Thermochaetoides thermophila]; 25.4 mM for D-xylose (recombinant enzyme, pH 6.5, 55°C) [Thermochaetoides thermophila]; 62.5 mM for L-arabinose (recombinant enzyme, pH 6.5, 30°C, with NADPH) [Thermochaetoides thermophila]; 241 mM for D-galactose (recombinant enzyme, pH 6.5, 30°C, with NADPH) [Thermochaetoides thermophila]; 471 mM for D-glucose (recombinant enzyme, pH 6.5, 30°C, with NADPH) [Thermochaetoides thermophila]
kcat: 2.7 s-1 for D-glucose (recombinant enzyme, pH 6.5, 30°C, with NADPH) [Thermochaetoides thermophila]; 3.2 s-1 for NADH (recombinant enzyme, pH 6.5, 30°C, with D-xylose) [Thermochaetoides thermophila]; 6.5 s-1 for D-galactose (recombinant enzyme, pH 6.5, 30°C, with NADPH) [Thermochaetoides thermophila]; 8.8 s-1 for L-arabinose (recombinant enzyme, pH 6.5, 30°C, with NADPH) [Thermochaetoides thermophila]; 9.2 s-1 for D-xylose (recombinant enzyme, pH 6.5, 30°C, with NADPH) [Thermochaetoides thermophila]; 11.4 s-1 for NADPH (recombinant enzyme, pH 6.5, 30°C, with D-xylose) [Thermochaetoides thermophila]; 35.2 s-1 for D-xylose (recombinant enzyme, pH 6.5, 55°C, with NADPH) [Thermochaetoides thermophila]
kcat/KM: 0.006 mM-1 s-1 for D-glucose (recombinant enzyme, pH 6.5, 30°C, with NADPH) [Thermochaetoides thermophila]; 0.027 mM-1 s-1 for D-galactose (recombinant enzyme, pH 6.5, 30°C, with NADPH) [Thermochaetoides thermophila]; 0.141 mM-1 s-1 for L-arabinose (recombinant enzyme, pH 6.5, 30°C, with NADPH) [Thermochaetoides thermophila]; 0.413 mM-1 s-1 for D-xylose (recombinant enzyme, pH 6.5, 30°C) [Thermochaetoides thermophila]; 1.386 mM-1 s-1 for D-xylose (recombinant enzyme, pH 6.5, 55°C) [Thermochaetoides thermophila]; 26.9 mM-1 s-1 for NADH (recombinant enzyme, pH 6.5, 30°C, with D-xylose) [Thermochaetoides thermophila]; 84.4 mM-1 s-1 for NADPH (recombinant enzyme, pH 6.5, 30°C, with D-xylose) [Thermochaetoides thermophila]
Function: structure homology modeling based on a XR structure from Candida sp. (CaXR) as template (PDB ID 1SM9), analysis of the architecture of the cofactor binding site. Notable CaXR-to-CtXR replacements include N276T, L277R, R280I and Q283S [Thermochaetoides thermophila]
Localisation: cytosol [Thermochaetoides thermophila]
Source tissue: optimal growth temperature of the organism is 50-55°C [Thermochaetoides thermophila]
Subunits: x * 39244, sequence calculation, x * 41000, recombinant His-tagged enzyme, SDS-PAGE [Thermochaetoides thermophila]
pH optimum: 6-6.5 (in 50 mM citrate and 50 mM phosphate buffer) [Thermochaetoides thermophila]; 7 (in a citrate-disodium phosphate buffer) [Thermochaetoides thermophila]
pH range: 5-8 (over 40% of maximal activity within this range, profile overview) [Thermochaetoides thermophila]
Temperature optimum: 55 °C (higher activity at 55°C compared to 30°C) [Thermochaetoides thermophila]
Thermal stability: 30 °C (purified recombinant His-tagged enzyme, no loss of activity after 3 h at 30°C) [Thermochaetoides thermophila]; 55-75 °C (purified recombinant His-tagged enzyme, half-lifes are 1.8 min at 55°C, 4.2 s at 65°C, and 2.8 s at 75°C, respectively) [Thermochaetoides thermophila]
Cloning: recombinant expression of C-terminally His-tagged enzyme in Escherichia coli strain BL21(DE3) [Thermochaetoides thermophila]
Purification: recombinant His-tagged enzyme 25.5fold from Escherichia coli strain BL21(DE3) by nickel affinity chromatography and gel filtration to near homogeneity [Thermochaetoides thermophila]
Names used: CTHT_0056950 [Thermochaetoides thermophila]; CtXR [Thermochaetoides thermophila]; NAD(P)H-dependent D-xylose reductase-like protein (UniProt) [Thermochaetoides thermophila]; xylose reductase [Thermochaetoides thermophila]

Louie, T.M.; Louie, K.; DenHartog, S.; Gopishetty, S.; Subramanian, M.; Arnold, M.; Das, S. Production of bio-xylitol from D-xylose by an engineered Pichia pastoris expressing a recombinant xylose reductase did not require any auxiliary substrate as electron donor (2021), Microb. Cell Fact., 20, 50 .
Organisms: Neurospora crassa, Neurospora crassa 74-OR23-1A, Neurospora crassa ATCC 24698, Neurospora crassa CBS 708.71, Neurospora crassa DSM 1257, Neurospora crassa FGSC 987, Scheffersomyces stipitis, Scheffersomyces stipitis ATCC 58785, Scheffersomyces stipitis NBRC 10063, Scheffersomyces stipitis NRRL Y-11545
Protein: xr (Q7SD67) [Neurospora crassa, Neurospora crassa 74-OR23-1A, Neurospora crassa ATCC 24698, Neurospora crassa CBS 708.71, Neurospora crassa DSM 1257, Neurospora crassa FGSC 987]; XYL1 (P31867) (XYL1 (P31867): Pichia stipitis) [Scheffersomyces stipitis, Scheffersomyces stipitis ATCC 58785, Scheffersomyces stipitis NBRC 10063, Scheffersomyces stipitis NRRL Y-11545]
Natural substrates and products: D-xylose + NADH + H+ <=> xylitol + NAD+ [Scheffersomyces stipitis, Neurospora crassa, Neurospora crassa CBS 708.71, Neurospora crassa 74-OR23-1A, Scheffersomyces stipitis NRRL Y-11545, Scheffersomyces stipitis NBRC 10063, Neurospora crassa DSM 1257, Neurospora crassa ATCC 24698, Scheffersomyces stipitis ATCC 58785, Neurospora crassa FGSC 987]; D-xylose + NADPH + H+ <=> xylitol + NADP+ [Scheffersomyces stipitis, Neurospora crassa, Neurospora crassa CBS 708.71, Neurospora crassa 74-OR23-1A, Scheffersomyces stipitis NRRL Y-11545, Scheffersomyces stipitis NBRC 10063, Neurospora crassa DSM 1257, Neurospora crassa ATCC 24698, Scheffersomyces stipitis ATCC 58785, Neurospora crassa FGSC 987]
Cofactors: the enzyme can use either NADH or NADPH as co-substrate, its XR activity with NADH is about 70% of that with NADPH [Scheffersomyces stipitis, Neurospora crassa]; NAD+ [Scheffersomyces stipitis, Neurospora crassa]; NADH [Scheffersomyces stipitis, Neurospora crassa]; NADP+ [Scheffersomyces stipitis, Neurospora crassa]; NADPH [Scheffersomyces stipitis, Neurospora crassa]
Inhibitors (-): recombinant PsXYL1 in the cells is not inhibited by D-xylose up to 1.5 M. Also, furfural hydroxymethylfurfural, aliphatic acids, and phenolic compounds in the hydrolysates do not inhibit the growth of the microorganisms and PsXYL1 enzyme activity in the cells [Neurospora crassa, Scheffersomyces stipitis]
Specific activity: 1.7-10.2 µmol/min/mg (recombinant enzyme, pH 7.0, 30°C, with co-expressed GDH) [Scheffersomyces stipitis]; 9.7-10.1 µmol/min/mg (recombinant enzyme, pH 7.0, 30°C) [Scheffersomyces stipitis]; 22.4-38.6 µmol/min/mg (recombinant enzyme, pH 7.0, 30°C, with co-expressed GDH) [Neurospora crassa]; 35.7-62.1 µmol/min/mg (recombinant enzyme, pH 7.0, 30°C) [Neurospora crassa]
Function: physiological function (xylitol production by PsXYL1) [Scheffersomyces stipitis, Neurospora crassa]
Variants: recombinant enzyme expression in Pichia pastoris, coexpression with Bacillus subtilis gene gdh [Neurospora crassa]; recombinant enzyme expression in Pichia pastoris, coexpression with Bacillus subtilis gene gdh, the biotransformation is very efficient with as high as 80% w/w conversion within two hours. The whole cells can be reused for multiple rounds of catalysis without loss of activity. The cells can directly transform D-xylose in a non-detoxified hemicelluloses hydrolysate to xylitol at 70% w/w yield. Recombinant Pichia pastoris expressing xylose reductase could transform D-xylose, either in pure form or in crude hemicelluloses hydrolysate, to bio-xylitol very efficiently. This biocatalytic reaction happens without the external addition of any NAD(P)H, NAD(P)+, and auxiliary substrate as an electron donor. PsXYL1 in the cells is not inhibited by D-xylose up to 1.5 M. About 320 mM xylitol is produced from 400 mM D-xylose (80% conversion), 535 mM xylitol from 750 mM D-xylose (71% conversion), but only about 750 mM xylitol from 1.5 M D-xylose (50% conversion). The reaction with 1.5 M of D-xylose should not be limited by NAD+ since the cells are not recycled [Scheffersomyces stipitis]; xylose isomerase (XI, EC 5.3.1.5) and xylose reductase/xylitol dehydrogenase (XR/XDH) pathways are used to confer xylose assimilation capacity to Saccharomyces cerevisiae for achievement of economically viable lignocellulosic ethanol production. XI and/or XR/XDH pathways are introduced into two robust industrial Saccharomyces cerevisiae strains, evaluated in synthetic media and corn cob hemicellulosic hydrolysate, and the results are correlated with the differential enzyme activities found in the xylose-pathway engineered strains. The sole expression of XI increases the fermentative capacity of both strains in synthetic media at 30°C and 40°C decreasing xylitol accumulation and improving xylose consumption and ethanol production. Similar results are observed in fermentations of detoxified hydrolysate. In the presence of lignocellulosic-derived inhibitors, a positive synergistic effect results from the expression of both XI and XR/XDH, possibly caused by a cofactor equilibrium between the XDH and furan detoxifying enzymes, increasing the ethanol yield by more than 38%. An advantage of using the XI from Clostridium phytofermentans to attain high ethanol productivities and yields from xylose is proven [Scheffersomyces stipitis]
pH optimum: 7 (assay at) [Scheffersomyces stipitis, Neurospora crassa]
Temperature optimum: 30 °C (assay at) [Scheffersomyces stipitis, Neurospora crassa]
Cloning: gene xr, recombinant enzyme expression in Pichia pastoris strain GS115, coexpression with Bacillus subtilis gene gdh [Neurospora crassa]; gene xyl1, recombinant enzyme expression in Pichia pastoris strain GS115, coexpression with Bacillus subtilis gene gdh [Scheffersomyces stipitis]; gene xyl1, recombinant enzyme expression in Saccharomyces cerevisiae strain CA11, isolated from Brazilian cachaca fermentation processes, co-expression with XDH, and xylA gene from Clostridium phytofermentans encoding xylose isomerase [Scheffersomyces stipitis]
Application: synthesis (production of bio-xylitol from D-xylose by an engineered Pichia pastoris expressing a recombinant xylose reductase) [Scheffersomyces stipitis]
Names used: NAD(P)H-dependent D-xylose reductase (UniProt) [Scheffersomyces stipitis]; PsXYL1 [Scheffersomyces stipitis, Neurospora crassa]; XYL1 [Scheffersomyces stipitis]; xylose reductase [Scheffersomyces stipitis, Neurospora crassa]

Malla, S.; Gummadi, S.N. Simultaneous optimization of activity and stability of xylose reductase from D. nepalensis NCYC 3413 using statistical experimental design (2020), Protein Pept. Lett., 28, 489-500 .
Organisms: Debaryomyces nepalensis, Debaryomyces nepalensis NCYC 3413
Protein: A0A0M4HL56 [Debaryomyces nepalensis, Debaryomyces nepalensis NCYC 3413]
Natural substrates and products: D-xylose + NADPH + H+ <=> xylitol + NADP+ [Debaryomyces nepalensis, Debaryomyces nepalensis NCYC 3413]
Cofactors: NADP+ [Debaryomyces nepalensis]; NADPH [Debaryomyces nepalensis]
Specific activity: 50.2 µmol/min/mg (recombinant enzyme, pH 7.1, 27°C) [Debaryomyces nepalensis]
Variants: simultaneous optimization of xylose reductase activity and stability using statistical methods is effective as compared to optimisation of the parameters separately, effects of pH and temperature on the activity and stability of xylose reductase from Debaryomyces nepalensis NCYC 3413 are investigated by enzyme assays, and independent variables are optimised using surface response methodology. Enzyme activity and stability are optimised separately and concurrently to decipher the appropriate conditions, method comparisons, overview. Optimized conditions are pH 7.1 and 27°C with predicted responses of specific activity of 72.3 U/mg and half-life time of 566 min. The experimental values (specific activity 50.2 U/mg, half-life time 818 min) are on par with predicted values indicating the significance of the model [Debaryomyces nepalensis]
pH optimum: 7.1 (recombinant enzyme) [Debaryomyces nepalensis]
Temperature optimum: 27 °C (recombinant enzyme) [Debaryomyces nepalensis]
Names used: xylose reductase [Debaryomyces nepalensis]

Arumugam, N.; Boobalan, T.; Saravanan, S.; Jothi Basu, M.; Arun, A.; Suganya Devi, T.; Kavitha, T. In silico and in vitro comparison of nicotinamide adenine dinucleotide phosphate dependent xylose reductase Rossmann fold in Debaryomycetaceae yeast family (2020), Biocatal. Agricult. Biotechnol., 24, 101508 .
Organisms: Meyerozyma caribbica
Protein: A0A2Z4P5B1
Substrates and products: xylitol + NAD(P)+ -> D-xylose + NAD(P)H + H+
Cofactors: NADP+
Function: evolution (Meyerozyma caribbica and Calamus tenuis xylose reductase have close evolution relationship in Rossmann fold)
Subunits: homodimer (2 * 36700)
pH optimum: 3.5-4
Purification: partial
Names used: NADP-dependent xylose reductase; XR

Nidetzky, B.; Mayr, P.; Hadwiger, P.; Stuetz, A. Binding energy and specificity in the catalytic mechanism of yeast aldose reductases (1999), Biochem. J., 344, 101-107 .
Organisms: Yamadazyma tenuis, [Candida] intermedia
Protein: A0A1L0DQY1 [[Candida] intermedia]
Natural substrates and products: D-xylose + NADH + H+ -> xylitol + NAD+ [Yamadazyma tenuis]
Substrates and products: 5,6-dideoxy-5,6-difluoro-D-glucofuranose + NADH + H+ -> ? + NAD+ [Yamadazyma tenuis, [Candida] intermedia]; 5,6-dideoxy-5-fluoro-D-glucofuranose + NADH + H+ -> ? + NAD+ [Yamadazyma tenuis, [Candida] intermedia]; 5,6-dideoxy-6-fluoro-D-xylo-hexofuranose + NADH + H+ -> ? + NAD+ [Yamadazyma tenuis]; 5,6-dideoxy-6-fluoro-D-xylohexofuranose + NADH + H+ -> ? + NAD+ [[Candida] intermedia]; 5,6-dideoxy-D-xylo-hexofuranose + NADH + H+ -> ? + NAD+ [Yamadazyma tenuis]; 5,6-dideoxy-D-xylohexofuranose + NADH + H+ -> ? + NAD+ [[Candida] intermedia]; 5-azido-5-deoxy-D-xylofuranose + NADH + H+ -> ? + NAD+ [Yamadazyma tenuis, [Candida] intermedia]; 5-deoxy-D-xylofuranose + NADH + H+ -> ? + NAD+ [Yamadazyma tenuis]; 5-deoxy-D-xylofuranose + NADPH + H+ -> ? + NADP+ [[Candida] intermedia]; 5-fluoro-5-deoxy-D-xylofuranose + NADH + H+ -> ? + NAD+ [Yamadazyma tenuis, [Candida] intermedia]; 6-azido-5,6-dideoxy-5-fluoro-D-glucofuranose + NADH + H+ -> ? + NAD+ [Yamadazyma tenuis, [Candida] intermedia]; 6-azido-5,6-dideoxy-D-xylo-hexofuranose + NADH + H+ -> ? + NAD+ [Yamadazyma tenuis]; 6-azido-5,6-dideoxy-D-xylohexofuranose + NADH + H+ -> ? + NAD+ [[Candida] intermedia]; cyclohexanecarboxaldehyde + NADH + H+ -> ? + NAD+ [Yamadazyma tenuis, [Candida] intermedia]; D-galactose + NADH + H+ -> ? + NAD+ [Yamadazyma tenuis, [Candida] intermedia]; D-xylose + NADPH + H+ -> xylitol + NADP+ [[Candida] intermedia]; oenanthaldehyde + NADH + H+ -> ? + NAD+ [Yamadazyma tenuis, [Candida] intermedia]
Cofactors: NADH (enzyme has dual coenzyme specificity, accepting both NADH and NADPH) [Yamadazyma tenuis, [Candida] intermedia]; NADPH (enzyme has dual coenzyme specificity, accepting both NADH and NADPH) [Yamadazyma tenuis, [Candida] intermedia]
KM: 0.28 mM for cyclohexanecarboxaldehyde (pH 7, 25°C) [Yamadazyma tenuis]; 0.5 mM for 5,6-dideoxy-D-xylo-hexofuranose (pH 7, 25°C) [Yamadazyma tenuis]; 0.6 mM for 5-fluoro-5-deoxy-D-xylofuranose (pH 7, 25°C) [Yamadazyma tenuis]; 0.7 mM for 6-azido-5,6-dideoxy-5-fluoro-D-glucofuranose (pH 7, 25°C) [Yamadazyma tenuis]; 0.9 mM for 5-deoxy-D-xylofuranose (pH 7, 25°C) [Yamadazyma tenuis]; 1.2 mM for 5,6-dideoxy-5-fluoro-D-glucofuranose (pH 7, 25°C) [Yamadazyma tenuis]; 1.3 mM for 5-deoxy-D-xylofuranose (pH 7, 25°C) [[Candida] intermedia]; 1.4 mM for 5,6-dideoxy-5,6-difluoro-D-glucofuranose (pH 7, 25°C) [Yamadazyma tenuis]; 1.7 mM for 5,6-dideoxy-D-xylohexofuranose (pH 7, 25°C) [[Candida] intermedia]; 2.4 mM for 5-fluoro-5-deoxy-D-xylofuranose (pH 7, 25°C) [[Candida] intermedia]; 2.5 mM for 6-azido-5,6-dideoxy-5-fluoro-D-glucofuranose (pH 7, 25°C) [[Candida] intermedia]; 2.6 mM for 5,6-dideoxy-6-fluoro-D-xylo-hexofuranose (pH 7, 25°C) [Yamadazyma tenuis]; 4.5 mM for 5,6-dideoxy-5,6-difluoro-D-glucofuranose (pH 7, 25°C) [[Candida] intermedia]; 4.7 mM for oenanthaldehyde (pH 7, 25°C) [[Candida] intermedia]; 5.4 mM for oenanthaldehyde (pH 7, 25°C) [Yamadazyma tenuis]; 8.9 mM for 5,6-dideoxy-5-fluoro-D-glucofuranose (pH 7, 25°C) [[Candida] intermedia]; 14.7 mM for 5,6-dideoxy-6-fluoro-D-xylohexofuranose (pH 7, 25°C) [[Candida] intermedia]; 50 mM for D-xylose (pH 7, 25°C) [[Candida] intermedia]; 64 mM for D-xylose (pH 7, 25°C) [Yamadazyma tenuis]; 74 mM for D-galactose (pH 7, 25°C) [[Candida] intermedia]; 228 mM for D-galactose (pH 7, 25°C) [Yamadazyma tenuis]
kcat: 4.6 s-1 for oenanthaldehyde (pH 7, 25°C) [[Candida] intermedia]; 5.9 s-1 for D-galactose (pH 7, 25°C) [[Candida] intermedia]; 10.5 s-1 for D-xylose (pH 7, 25°C) [[Candida] intermedia]; 12 s-1 for D-galactose (pH 7, 25°C) [Yamadazyma tenuis]; 12 s-1 for 5,6-dideoxy-5,6-difluoro-D-glucofuranose (pH 7, 25°C) [[Candida] intermedia]; 13 s-1 for 5,6-dideoxy-5-fluoro-D-glucofuranose (pH 7, 25°C) [[Candida] intermedia]; 13.5 s-1 for 5-deoxy-D-xylofuranose (pH 7, 25°C) [[Candida] intermedia]; 14 s-1 for D-xylose (pH 7, 25°C) [Yamadazyma tenuis]; 14 s-1 for 6-azido-5,6-dideoxy-5-fluoro-D-glucofuranose (pH 7, 25°C) [[Candida] intermedia]; 14 s-1 for 5,6-dideoxy-D-xylohexofuranose (pH 7, 25°C) [[Candida] intermedia]; 15.5 s-1 for 5-fluoro-5-deoxy-D-xylofuranose (pH 7, 25°C) [[Candida] intermedia]; 16 s-1 for 6-azido-5,6-dideoxy-5-fluoro-D-glucofuranose (pH 7, 25°C) [Yamadazyma tenuis]; 18 s-1 for 5-deoxy-D-xylofuranose (pH 7, 25°C) [Yamadazyma tenuis]; 18 s-1 for 5,6-dideoxy-5,6-difluoro-D-glucofuranose (pH 7, 25°C) [Yamadazyma tenuis]; 18 s-1 for 5,6-dideoxy-5-fluoro-D-glucofuranose (pH 7, 25°C) [Yamadazyma tenuis]; 18 s-1 for 5,6-dideoxy-6-fluoro-D-xylo-hexofuranose (pH 7, 25°C) [Yamadazyma tenuis]; 18 s-1 for 5,6-dideoxy-D-xylo-hexofuranose (pH 7, 25°C) [Yamadazyma tenuis]; 19 s-1 for 5-fluoro-5-deoxy-D-xylofuranose (pH 7, 25°C) [Yamadazyma tenuis]; 20 s-1 for cyclohexanecarboxaldehyde (pH 7, 25°C) [Yamadazyma tenuis]; 21 s-1 for oenanthaldehyde (pH 7, 25°C) [Yamadazyma tenuis]; 21 s-1 for 5,6-dideoxy-6-fluoro-D-xylohexofuranose (pH 7, 25°C) [[Candida] intermedia]
kcat/KM: 0.053 mM-1 s-1 for D-galactose (pH 7, 25°C) [Yamadazyma tenuis]; 0.08 mM-1 s-1 for D-galactose (pH 7, 25°C) [[Candida] intermedia]; 0.15 mM-1 s-1 for 6-azido-5,6-dideoxy-D-xylohexofuranose (pH 7, 25°C) [[Candida] intermedia]; 0.21 mM-1 s-1 for D-xylose (pH 7, 25°C) [[Candida] intermedia]; 0.22 mM-1 s-1 for D-xylose (pH 7, 25°C) [Yamadazyma tenuis]; 0.35 mM-1 s-1 for 5-azido-5-deoxy-D-xylofuranose (pH 7, 25°C) [[Candida] intermedia]; 0.98 mM-1 s-1 for oenanthaldehyde (pH 7, 25°C) [[Candida] intermedia]; 1.08 mM-1 s-1 for cyclohexanecarboxaldehyde (pH 7, 25°C) [[Candida] intermedia]; 1.43 mM-1 s-1 for 5,6-dideoxy-6-fluoro-D-xylohexofuranose (pH 7, 25°C) [[Candida] intermedia]; 1.46 mM-1 s-1 for 5,6-dideoxy-5-fluoro-D-glucofuranose (pH 7, 25°C) [[Candida] intermedia]; 1.7 mM-1 s-1 for 5-azido-5-deoxy-D-xylofuranose (pH 7, 25°C) [Yamadazyma tenuis]; 2.67 mM-1 s-1 for 5,6-dideoxy-5,6-difluoro-D-glucofuranose (pH 7, 25°C) [[Candida] intermedia]; 3.9 mM-1 s-1 for oenanthaldehyde (pH 7, 25°C) [Yamadazyma tenuis]; 5.6 mM-1 s-1 for 6-azido-5,6-dideoxy-5-fluoro-D-glucofuranose (pH 7, 25°C) [[Candida] intermedia]; 6.46 mM-1 s-1 for 5-fluoro-5-deoxy-D-xylofuranose (pH 7, 25°C) [[Candida] intermedia]; 6.9 mM-1 s-1 for 5,6-dideoxy-6-fluoro-D-xylo-hexofuranose (pH 7, 25°C) [Yamadazyma tenuis]; 7.14 mM-1 s-1 for cyclohexanecarboxaldehyde (pH 7, 25°C) [Yamadazyma tenuis]; 8.24 mM-1 s-1 for 5,6-dideoxy-D-xylohexofuranose (pH 7, 25°C) [[Candida] intermedia]; 10.38 mM-1 s-1 for 5-deoxy-D-xylofuranose (pH 7, 25°C) [[Candida] intermedia]; 12.86 mM-1 s-1 for 5,6-dideoxy-5,6-difluoro-D-glucofuranose (pH 7, 25°C) [Yamadazyma tenuis]; 15 mM-1 s-1 for 5,6-dideoxy-5-fluoro-D-glucofuranose (pH 7, 25°C) [Yamadazyma tenuis]; 20 mM-1 s-1 for 5-deoxy-D-xylofuranose (pH 7, 25°C) [Yamadazyma tenuis]; 22.86 mM-1 s-1 for 6-azido-5,6-dideoxy-5-fluoro-D-glucofuranose (pH 7, 25°C) [Yamadazyma tenuis]; 31.7 mM-1 s-1 for 5-fluoro-5-deoxy-D-xylofuranose (pH 7, 25°C) [Yamadazyma tenuis]; 36 mM-1 s-1 for 5,6-dideoxy-D-xylo-hexofuranose (pH 7, 25°C) [Yamadazyma tenuis]; 297 mM-1 s-1 for NADH (pH 7, 25°C) [[Candida] intermedia]; 548 mM-1 s-1 for NADPH (pH 7, 25°C) [[Candida] intermedia]
Function: metabolism (derivatives of D-xylose and D-glucose, in which the hydroxy groups at C-5, and C-5 and C-6 are replaced by fluorine, hydrogen and azide are reduced with up to 3000fold increased catalytic efficiencies. Azide introduced at C-5 or C-6 destabilizes the transition state of reduction of the corresponding hydrogen-substituted aldoses by approx. 4 kJ/mol) [Yamadazyma tenuis, [Candida] intermedia]; physiological function (Candida intermedia produces two different isoforms. Isoform I is strictly specific for NADPH, isoform II shows similar specificity constants for NADPH and NADH) [[Candida] intermedia]

Petschacher, B.; Leitgeb, S.; Kavanagh, K.L.; Wilson, D.K.; Nidetzky, B. The coenzyme specificity of Candida tenuis xylose reductase (AKR2B5) explored by site-directed mutagenesis and X-ray crystallography (2005), Biochem. J., 385, 75-83 .
Organisms: Yamadazyma tenuis
Protein: XYL1 (O74237)
Substrates and products: D-xylose + NADH + H+ -> xylitol + NAD+; D-xylose + NADPH + H+ -> xylitol + NADP+
Cofactors: NADH (NADPH is preferred approx. 33fold over NADH); NADPH (NADPH is preferred approx. 33fold over NADH)
kcat: 3-6 s-1 for NADPH (mutant K274M, pH 7, 25°C); 8 s-1 for NADH (mutant K274R, pH 7, 25°C); 10 s-1 for NADPH (mutant K274G, pH 7, 25°C); 11 s-1 for NADH (wild-type, pH 7, 25°C); 12 s-1 for NADH (mutant K274R/N276D, pH 7, 25°C); 13 s-1 for NADPH (wild-type, pH 7, 25°C); 14 s-1 for NADH (mutant N276D, pH 7, 25°C); 15 s-1 for NADH (mutant K274G, pH 7, 25°C); 15 s-1 for NADPH (mutant R280H , pH 7, 25°C); 19 s-1 for NADH (mutant K274M, pH 7, 25°C); 21 s-1 for NADH (mutant R280H , pH 7, 25°C); 24 s-1 for NADH (mutant S275A, pH 7, 25°C); 26 s-1 for NADPH (mutant K274R, pH 7, 25°C); 29 s-1 for NADPH (mutant S275A, pH 7, 25°C); 30 s-1 for NADPH (mutant K274R/N276D, pH 7, 25°C); 37 s-1 for NADPH (mutant N276D, pH 7, 25°C)
Variants: K274G (mutant shows an increase in NADH versus NADPH selectivity with only modest alterations of the original NADH-linked xylose specificity and catalytic-centre activity); K274M (mutant shows an increase in NADH versus NADPH selectivity with only modest alterations of the original NADH-linked xylose specificity and catalytic-centre activity); K274R (mutant shows an increase in NADH versus NADPH selectivity with only modest alterations of the original NADH-linked xylose specificity and catalytic-centre activity); K274R/N276D (mutant shows an increase in NADH versus NADPH selectivity with only modest alterations of the original NADH-linked xylose specificity and catalytic-centre activity. Mutant exhibits a 5fold preference for NADH over NADPH); N276D (mutant shows an increase in NADH versus NADPH selectivity with only modest alterations of the original NADH-linked xylose specificity and catalytic-centre activity); R280H (mutant shows an increase in NADH versus NADPH selectivity with only modest alterations of the original NADH-linked xylose specificity and catalytic-centre activity); S275A (mutant shows an increase in NADH versus NADPH selectivity with only modest alterations of the original NADH-linked xylose specificity and catalytic-centre activity)
Crystal structure: structures of enzyme bound to NADP+ and NAD+ show two different protein conformations capable of accommodating the presence or absence of the coenzyme 2'-phosphate group
Names used: AKR2B5; XYL1

Nidetzky, B.; Brueggler, K.; Kratzer, R.; Mayr, P. Multiple forms of xylose reductase in Candida intermedia comparison of their functional properties using quantitative structure-activity relationships, steady-state kinetic analysis, and pH studies (2003), J. Agric. Food Chem., 51, 7930-7935 .
Organisms: [Candida] intermedia
Substrates and products: D-xylose + NADH + H+ <=> xylitol + NAD+; D-xylose + NADPH + H+ <=> xylitol + NADP+; xylitol + NAD+ <=> D-xylose + NADH + H+; xylitol + NADP+ <=> D-xylose + NADPH + H+
Cofactors: NAD+; NADH; NADP+; NADPH (dsXR binds NAD(P)+ weakly and NADH about as tightly as NADPH)
Inhibitors (-): NAD+; NADH; NADP+; NADPH
Ki: 0.0081 mM for NADH (pH 7, 25°C); 0.014 mM for NADPH (pH 7, 25°C); 0.053 mM for NADP+ (pH 7, 25°C); 0.074 mM for NAD+ (pH 7, 25°C)
KM: 0.31 mM for NADP+ (pH 7, 25°C); 0.37 mM for NAD+ (pH 7, 25°C); 0.8 mM for xylitol (cosubstrate NADP+, pH 7, 25°C); 0.9 mM for xylitol (cosubstrate NAD+, pH 7, 25°C); 19 mM for NADH (pH 7, 25°C); 30 mM for NADPH (pH 7, 25°C); 30 mM for D-xylose (cosubstrate NADH, pH 7, 25°C); 64 mM for D-xylose (cosubstrate NADPH, pH 7, 25°C)
kcat: 16 s-1 for NADH (pH 7, 25°C); 16.3 s-1 for NADPH (pH 7, 25°C)
kcat/KM: 0.005 mM-1 s-1 for xylitol (cosubstrate NADP+, pH 7, 25°C); 0.023 mM-1 s-1 for xylitol (cosubstrate NAD+, pH 7, 25°C); 0.25 mM-1 s-1 for D-xylose (cosubstrate NADPH, pH 7, 25°C); 0.53 mM-1 s-1 for D-xylose (cosubstrate NADH, pH 7, 25°C)
Function: metabolism (ordered mechanism in which coenzyme binds first and substrate second)
Names used: dsXR; dual specific xylose reductase

Suzuki, T.; Yokoyama, S.; Kinoshita, Y.; Yamada, H.; Hatsu, M.; Takamizawa, K.; Kawai, K. Expression of xyrA gene encoding for D-xylose reductase of Candida tropicalis and production of xylitol in Escherichia coli (1999), J. Biosci. Bioeng., 87, 280-284 .
Organisms: Candida tropicalis
Protein: xyrA (O13283)
Substrates and products: D-galactose + NADH + H+ -> ? + NAD+; D-glucose + NADH + H+ -> ? + NAD+; D-xylose + NADPH + H+ -> xylitol + NADP+; DL-glyceraldehyde + NADH + H+ -> xylitol + NAD+; L-arabinose + NADPH + H+ -> ? + NADP+
KM: 0.0091 mM for NADPH (recombinant enzyme, pH not specified in the publication, temperature not specified in the publication); 0.0141 mM for NADPH (native enzyme, pH not specified in the publication, temperature not specified in the publication); 26.9 mM for D-xylose (native enzyme, pH not specified in the publication, temperature not specified in the publication); 38.2 mM for D-xylose (recombinant enzyme, pH not specified in the publication, temperature not specified in the publication)
pH optimum: 6
Temperature optimum: 50 °C
Cloning: expression in Escherichia coli
Application: synthesis (Escherichia coli expressing XylA synthesizes 13.3 g/l of xylitol during 20 h of cultivation, when D-xylose (50 g/l) and D-glucose (5 g/l) are added to IPTG-induced cells)
Names used: XyrA

Mayr, P.; Brueggler, K.; Kulbe, K.D.; Nidetzky, B. D-Xylose metabolism by Candida intermedia isolation and characterisation of two forms of aldose reductase with different coenzyme specificities (2000), J. Chromatogr. B Biomed. Sci. Appl., 737, 195-202 .
Organisms: [Candida] intermedia
Natural substrates and products: D-xylose + NADH + H+ -> xylitol + NAD+; D-xylose + NADPH + H+ -> xylitol + NADP+
KM: 0.028 mM for NADH (pH 7, 25°C); 0.056 mM for NADPH (pH 7, 25°C); 50 mM for D-xylose (cosubstrate NADH, pH 7, 25°C); 52 mM for D-xylose (cosubstrate NADPH, pH 7, 25°C)
kcat: 9.8 s-1 for D-xylose (cosubstrate NADPH, pH 7, 25°C); 10.5 s-1 for D-xylose (cosubstrate NADH, pH 7, 25°C); 11 s-1 for NADPH (pH 7, 25°C); 11.2 s-1 for NADH (pH 7, 25°C)
kcat/KM: 0.19 mM-1 s-1 for D-xylose (cosubstrate NADPH, pH 7, 25°C); 0.21 mM-1 s-1 for D-xylose (cosubstrate NADH, pH 7, 25°C); 200 mM-1 s-1 for NADPH (pH 7, 25°C); 410 mM-1 s-1 for NADH (pH 7, 25°C)
Function: physiological function (isoform ALR1 is strictly specific for NADPH, EC 1.1.1.431, whereas isoform ALR2 utilises NADH and NADPH with similar specificity constants, EC 1.1.1.307)
Subunits: dimer (2 * 36000, SDS-PAGE, 2 * 35332, MALDI-TOF)
Molecular weight: 58000 Da (gel filtration)
pI: 4.6 (isoelectric focusing)
Purification: yeast cell extract is fractionated by biomimetic chromatography using the dye HE-3B (reactive Red 120) as pseudoaffinity ligand coupled to Sepharose CL-4B. In the second step, high-resolution anion-exchange chromatography using Mono Q yields purified isoform ALR2 in overall yieldof 62%
Names used: ALR2